WIPF1: innate immunity interactions
Curated in InnateDB. Organism: Homo sapiens.

- CTTN physically associates with WIPF1 (physical association). anti bait coimmunoprecipitation, epithelial cell, embryonic kidney cell line, PMID 12620186